ganR regulon
Bacillus subtilis 168, SubtiWiki

transcriptional repressor (LacI family)

Regulator gene: transcriptional regulator of the galactan degradation operon (GanR / beta-1,4-galactobiose)
Function: regulation of galactan utilization
Locus: BSU_34170

Repressed targets (6):
- ganR (BSU_34170), transcriptional repressor (LacI family)
Operon ganS-ganP-ganQ-ganA-ganB
  - ganS (BSU_34160), galactotriose ABC transporter, binding protein
  - ganP (BSU_34150), galactotriose ABC transporter (permease)
  - ganQ (BSU_34140), galactotriose ABC transporter (permease)
  - ganA (BSU_34130), beta-galactosidase
  - ganB (BSU_34120), endo-1,4-beta-galactosidase
